Regulatory T cells are controlled by epigenetic mechanisms and T cell receptor (TCR) and interleukin-2 (IL-2) pathway
Regulatory T Cell Metabolism in the Hepatic Microenvironment. Rebecca Ellen Wawman, et al. Front Immunol. 2017;8:1889. PMC5766647, F3

Regulatory T cells are controlled by epigenetic mechanisms and T cell receptor (TCR) and interleukin-2 (IL-2) pathway. Histone acetylation facilitates FoxP3 gene expression and deacetylation inhibits gene expression. HDACi, such as butyrate, can lead to upregulation of the Treg-cell master regulatory gene, FoxP3, and enhance its function. TCR and IL-2 combined stimulation leads to PI3 kinase activation and subsequent downstream activation of mTOR signaling via Akt. Treg cells require lipogenic metabolism via the mevalonate pathway, which subsequently leads to upregulation of Treg-cell suppressive molecules cytotoxic T lymphocyte-associated antigen 4 (CTLA-4) and ICOS in mTORC1-dependent manner. HDAC, Histone deacetylase inhibitor; PI3K, phosphatidylinositol 3-kinase; Akt, Protein Kinase B; mTOR, mammalian target of rapamycin; GPCR, G protein–coupled receptor.

Automatic matches of the figure's words to Homo sapiens gene names (unchecked): FOXP3, MTOR, ICOS
Automatic matches of the figure's words to Mus musculus gene names (unchecked): Foxp3, Mtor, Icos
